EC 6.3.2.59: 3-methyl-D-ornithine---L-lysine ligase (BRENDA)
MetaCyc pathways: L-pyrrolysine biosynthesis

Protein in Methanosarcina acetivorans: pylC (Q8TUC0) [Gaston 2011b]
Natural substrates and products in Methanosarcina acetivorans: ATP + (3R)-3-methyl-D-ornithine + L-lysine -> ADP + phosphate + N6-[(3R)-3-methyl-D-ornithinyl]-L-lysine [Gaston 2011b]
Cofactors in Methanosarcina acetivorans: ATP [Gaston 2011b]
Metals and ions in Methanosarcina acetivorans: Mg2+ (required) [Gaston 2011b]
Function in Methanosarcina acetivorans: evolution (PylC is a member of the carbamoyl phosphate synthetase family of proteins forming amides between carbon dioxide (or carboxyl groups), and ammonia (or amines)) [Gaston 2011b]; metabolism (proposed pathway of pyrrolysine biosynthesis by the products of pylB, pylC, and pylD from two molecules of lysine. Lysine is first used to make (2R, 3R) 3-methylornithine. After ligation to a second molecule of lysine, the terminal amine of the methylornithyl-Nepsilon-lysine intermediate is oxidized to an aldehyde. Spontaneous elimination of water forms pyrrolysine) [Gaston 2011b]; physiological function (PylC ligates the epsilonN of lysine to the carboxyl of D-ornithine as a first step in forming desmethylpyrrolysine) [Gaston 2011b]
Cloning in Methanosarcina acetivorans: gene pylC, recombinant expression of His-tagged enzyme from operon pylTSBCD in Escherichia coli strain BL21 Tuner (DE3) [Gaston 2011b]
Purification in Methanosarcina acetivorans: recombinant His-tagged enzyme from Escherichia coli strain BL21 Tuner (DE3) by nickel affinity chromatography [Gaston 2011b]
Names used in Methanosarcina acetivorans: 3-methylornithine-L-lysine ligase (UniProt) [Gaston 2011b]; pylC [Gaston 2011b]

Protein in Methanohalobium evestigatum: Metev_0936 (D7E781) [Gaston 2011a]
Natural substrates and products in Methanohalobium evestigatum: ATP + (3R)-3-methyl-D-ornithine + L-lysine -> ADP + phosphate + N6-[(3R)-3-methyl-D-ornithinyl]-L-lysine [Gaston 2011a]
Cofactors in Methanohalobium evestigatum: ATP [Gaston 2011a]
Metals and ions in Methanohalobium evestigatum: Mg2+ (required) [Gaston 2011a]
Function in Methanohalobium evestigatum: evolution (PylC has similarity to members of the carbamoyl phosphate synthetase family, including D-Ala, D-Ala ligase, and amide formation is in keeping with this phylogeny) [Gaston 2011a]; metabolism (in the Methanosarcinaceae, and related species such as Methanococcoides burtonii, Methanohalophilus mahii, and Methanohalobium evestigatum, pyrrolysine is synthesized and incorporated into the methylamine methyltransferases, involved in metabolism of trimethylamine, dimethylamine, or monomethylamine, through the combined actions of the products of the pyl genes. The pylT gene encodes tRNAPyl whose CUA anticodon allows for amber codon translation. The pylS gene produces the pyrrolysyl-tRNA synthetase that charges tRNAPyl directly with pyrrolysine. The synthesis of pyrrolysine is carried out by the pylBCD gene products. Metabolism overview) [Gaston 2011a]; physiological function (synthesis of pyrrolysine is carried out by the pylBCD gene products. Formation of desmethylpyrrolysine (dmPyl) requires only PylC and PylD. PylC carries out ligation of D-ornithine to the terminal amine of lysine, as cells transformed with pylC produce D-ornithyl-epsilonN-lysine dependent on exogenous D-ornithine) [Gaston 2011a]
Variants in Methanohalobium evestigatum: Escherichia coli expressing archaeal pylTSBCD can incorporate biosynthesized pyrrolysine into protein, with pylBCD required to make the PylS substrate [Gaston 2011a]
Names used in Methanohalobium evestigatum: ATP-grasp domain-containing protein (UniProt) [Gaston 2011a]; pylC [Gaston 2011a]

Protein in Methanohalophilus mahii: Mmah_0281 (D5E9G2) [Gaston 2011a]
Natural substrates and products in Methanohalophilus mahii: ATP + (3R)-3-methyl-D-ornithine + L-lysine -> ADP + phosphate + N6-[(3R)-3-methyl-D-ornithinyl]-L-lysine [Gaston 2011a]
Cofactors in Methanohalophilus mahii: ATP [Gaston 2011a]
Metals and ions in Methanohalophilus mahii: Mg2+ (required) [Gaston 2011a]
Function in Methanohalophilus mahii: evolution (PylC has similarity to members of the carbamoyl phosphate synthetase family, including D-Ala, D-Ala ligase, and amide formation is in keeping with this phylogeny) [Gaston 2011a]; metabolism (in the Methanosarcinaceae, and related species such as Methanococcoides burtonii, Methanohalophilus mahii, and Methanohalobium evestigatum, pyrrolysine is synthesized and incorporated into the methylamine methyltransferases, involved in metabolism of trimethylamine, dimethylamine, or monomethylamine, through the combined actions of the products of the pyl genes. The pylT gene encodes tRNAPyl whose CUA anticodon allows for amber codon translation. The pylS gene produces the pyrrolysyl-tRNA synthetase that charges tRNAPyl directly with pyrrolysine. The synthesis of pyrrolysine is carried out by the pylBCD gene products. Metabolism overview) [Gaston 2011a]; physiological function (synthesis of pyrrolysine is carried out by the pylBCD gene products. Formation of desmethylpyrrolysine (dmPyl) requires only PylC and PylD. PylC carries out ligation of D-ornithine to the terminal amine of lysine, as cells transformed with pylC produce D-ornithyl-epsilonN-lysine dependent on exogenous D-ornithine) [Gaston 2011a]
Variants in Methanohalophilus mahii: Escherichia coli expressing archaeal pylTSBCD can incorporate biosynthesized pyrrolysine into protein, with pylBCD required to make the PylS substrate [Gaston 2011a]
Names used in Methanohalophilus mahii: ATP-grasp domain-containing protein (UniProt) [Gaston 2011a]; pylC [Gaston 2011a]

Protein in Methanosarcina mazei: A0A4P8QYJ1 (Methanosarcina frisia) [Cellitti 2011]
Natural substrates and products in Methanosarcina mazei: ATP + (3R)-3-methyl-D-ornithine + L-lysine -> ADP + phosphate + N6-[(3R)-3-methyl-D-ornithinyl]-L-lysine [Cellitti 2011]; the amino acid, S-2-amino-6-(R-3,4-dihydro-2H-pyrrole-2-carboxamido)-hexanoic acid, named pyrroline-carboxy-lysine (Pcl), is only produced in high amounts in the presence of D-ornithine but, like Pyl, is a substrate for PylS for site-specific incorporation into proteins [Cellitti 2011]
Cofactors in Methanosarcina mazei: ATP [Cellitti 2011]
Metals and ions in Methanosarcina mazei: Mg2+ (required) [Cellitti 2011]
Function in Methanosarcina mazei: metabolism (proposed pathway for the biosynthesis of amino acids Pyl and S-2-amino-6-(R-3,4-dihydro-2H-pyrrole-2-carboxamido)-hexanoic acid, named pyrroline-carboxy-lysine (Pcl), overview. PylB does not act on Pcl or L-Lys-D-Orn but rather acts upstream of PylC and PylD. For this to occur, PylC and PylD must tolerate methylated intermediates. D-Ornithine coopts pyrrolysine biosynthesis to make and insert pyrroline-carboxy-lysine) [Cellitti 2011]; analysis of the incorporation of Pcl and Pyl at TAG codons, tandem mass spectrometry [Cellitti 2011]
Variants in Methanosarcina mazei: the Pyl operon in Methanosarcina species contains five genes encoding three biosynthetic enzymes (PylB, PylC and PylD), a specific pyrrolysyl-tRNA synthetase (PylS) and the tRNA (PylT). Transfer of these genes is necessary and sufficient to support incorporation of Pyl intoproteins in Escherichia coli at low yields. Addition of D-ornithine to culture medium has been shown to increase yields of full-length protein expression in Escherichia coli containing the Pyl synthesis genes. Development of plasmid systems with inducible promoters for high-level protein expression in both Escherichia coli and mammalian cells (HEK-293 cells) using genes from Methanosarcina mazei, overview. A new amino acid, S-2-amino-6-(R-3,4-dihydro-2H-pyrrole-2-carboxamido)-hexanoic acid, named pyrroline-carboxy-lysine (Pcl), is only produced in high amounts in the presence of D-ornithine but, like Pyl, is a substrate for PylS for site-specific incorporation into proteins [Cellitti 2011]
Names used in Methanosarcina mazei: 3-methylornithine-L-lysine ligase (UniProt) [Cellitti 2011]; pylC [Cellitti 2011]

Protein in Methanococcoides burtonii: pylC (Q12UB8) [Gaston 2011a]
Natural substrates and products in Methanococcoides burtonii: ATP + (3R)-3-methyl-D-ornithine + L-lysine -> ADP + phosphate + N6-[(3R)-3-methyl-D-ornithinyl]-L-lysine [Gaston 2011a]
Cofactors in Methanococcoides burtonii: ATP [Gaston 2011a]
Metals and ions in Methanococcoides burtonii: Mg2+ (required) [Gaston 2011a]
Function in Methanococcoides burtonii: evolution (PylC has similarity to members of the carbamoyl phosphate synthetase family, including D-Ala, D-Ala ligase, and amide formation is in keeping with this phylogeny) [Gaston 2011a]; metabolism (in the Methanosarcinaceae, and related species such as Methanococcoides burtonii, Methanohalophilus mahii, and Methanohalobium evestigatum, pyrrolysine is synthesized and incorporated into the methylamine methyltransferases, involved in metabolism of trimethylamine, dimethylamine, or monomethylamine, through the combined actions of the products of the pyl genes. The pylT gene encodes tRNAPyl whose CUA anticodon allows for amber codon translation. The pylS gene produces the pyrrolysyl-tRNA synthetase that charges tRNAPyl directly with pyrrolysine. The synthesis of pyrrolysine is carried out by the pylBCD gene products. Metabolism overview) [Gaston 2011a]; physiological function (synthesis of pyrrolysine is carried out by the pylBCD gene products. Formation of desmethylpyrrolysine (dmPyl) requires only PylC and PylD. PylC carries out ligation of D-ornithine to the terminal amine of lysine, as cells transformed with pylC produce D-ornithyl-epsilonN-lysine dependent on exogenous D-ornithine) [Gaston 2011a]
Variants in Methanococcoides burtonii: Escherichia coli expressing archaeal pylTSBCD can incorporate biosynthesized pyrrolysine into protein, with pylBCD required to make the PylS substrate [Gaston 2011a]
Names used in Methanococcoides burtonii: pylC [Gaston 2011a]

Protein in Methanosarcina spp.: studied in [Gaston 2011a]
Natural substrates and products in Methanosarcina spp.: ATP + (3R)-3-methyl-D-ornithine + L-lysine -> ADP + phosphate + N6-[(3R)-3-methyl-D-ornithinyl]-L-lysine [Gaston 2011a]
Cofactors in Methanosarcina spp.: ATP [Gaston 2011a]
Metals and ions in Methanosarcina spp.: Mg2+ (required) [Gaston 2011a]
Function in Methanosarcina spp.: evolution (PylC has similarity to members of the carbamoyl phosphate synthetase family, including D-Ala, D-Ala ligase, and amide formation is in keeping with this phylogeny) [Gaston 2011a]; metabolism (in the Methanosarcinaceae, and related species such as Methanococcoides burtonii, Methanohalophilus mahii, and Methanohalobium evestigatum, pyrrolysine is synthesized and incorporated into the methylamine methyltransferases, involved in metabolism of trimethylamine, dimethylamine, or monomethylamine, through the combined actions of the products of the pyl genes. The pylT gene encodes tRNAPyl whose CUA anticodon allows for amber codon translation. The pylS gene produces the pyrrolysyl-tRNA synthetase that charges tRNAPyl directly with pyrrolysine. The synthesis of pyrrolysine is carried out by the pylBCD gene products. Metabolism overview) [Gaston 2011a]; physiological function (synthesis of pyrrolysine is carried out by the pylBCD gene products. Formation of desmethylpyrrolysine (dmPyl) requires only PylC and PylD. PylC carries out ligation of D-ornithine to the terminal amine of lysine, as cells transformed with pylC produce D-ornithyl-epsilonN-lysine dependent on exogenous D-ornithine) [Gaston 2011a]
Variants in Methanosarcina spp.: Escherichia coli expressing archaeal pylTSBCD can incorporate biosynthesized pyrrolysine into protein, with pylBCD required to make the PylS substrate [Gaston 2011a]
Names used in Methanosarcina spp.: pylC [Gaston 2011a]

Protein in Methanococcoides burtonii ACE-M / Methanococcoides burtonii DSM 6242 / Methanococcoides burtonii NBRC 107633 / Methanococcoides burtonii OCM 468: pylC (Q12UB8) [Gaston 2011a]
Natural substrates and products in Methanococcoides burtonii ACE-M / Methanococcoides burtonii DSM 6242 / Methanococcoides burtonii NBRC 107633 / Methanococcoides burtonii OCM 468: ATP + (3R)-3-methyl-D-ornithine + L-lysine -> ADP + phosphate + N6-[(3R)-3-methyl-D-ornithinyl]-L-lysine [Gaston 2011a]

Protein in Methanohalobium evestigatum DSM 3721: Metev_0936 (D7E781) [Gaston 2011a]
Natural substrates and products in Methanohalobium evestigatum DSM 3721: ATP + (3R)-3-methyl-D-ornithine + L-lysine -> ADP + phosphate + N6-[(3R)-3-methyl-D-ornithinyl]-L-lysine [Gaston 2011a]

Protein in Methanohalophilus mahii ATCC 35705: Mmah_0281 (D5E9G2) [Gaston 2011a]
Natural substrates and products in Methanohalophilus mahii ATCC 35705: ATP + (3R)-3-methyl-D-ornithine + L-lysine -> ADP + phosphate + N6-[(3R)-3-methyl-D-ornithinyl]-L-lysine [Gaston 2011a]

Protein in Methanosarcina acetivorans ATCC 35395 / Methanosarcina acetivorans DSM 2834 / Methanosarcina acetivorans JCM 12185: pylC (Q8TUC0) [Gaston 2011b]
Natural substrates and products in Methanosarcina acetivorans ATCC 35395 / Methanosarcina acetivorans DSM 2834 / Methanosarcina acetivorans JCM 12185: ATP + (3R)-3-methyl-D-ornithine + L-lysine -> ADP + phosphate + N6-[(3R)-3-methyl-D-ornithinyl]-L-lysine [Gaston 2011b]

Protein in no activity in Desulfobacterium autotrophicum: contains no gene pylC [Gaston 2011a]

References:
[Gaston 2011a] Gaston, M.; Jiang, R.; Krzycki, J. Functional context, biosynthesis, and genetic encoding of pyrrolysine (2011), Curr. Opin. Microbiol., 14, 342-349 .
[Cellitti 2011] Cellitti, S.; Ou, W.; Chiu, H.; Gruenewald, J.; Jones, D.; Hao, X.; Fan, Q.; Quinn, L.; Ng, K.; Anfora, A.; Lesley, S.; Uno, T.; Brock, A.; Geierstanger, B. D-Ornithine coopts pyrrolysine biosynthesis to make and insert pyrroline-carboxy-lysine (2011), Nat. Chem. Biol., 7, 528-530 .
[Gaston 2011b] Gaston, M.; Zhang, L.; Green-Church, K.; Krzycki, J. The complete biosynthesis of the genetically encoded amino acid pyrrolysine from lysine (2011), Nature, 471, 647-650 .